MNXR187600: protein xylosyltransferase

Reaction: UDP (MNXM1102128) + 2 H(+) (MNXM1) + O(3)-(beta-D-xylosyl)-L-serine residue (MNXM726724) = UDP-alpha-D-xylose (MNXM1363954) + Protein-L-serines (MNXM680861)
Mass and charge balanced.
Compounds:
- UDP (MNXM1102128; chebi:58223), C9H11N2O12P2, charge -3, SMILES O=C1C=CN([C@@H]2O[C@H](COP(=O)([O-])OP(=O)([O-])[O-])[C@@H](O)[C@H]2O)C(=O)N1
- H(+) (MNXM1; mnx:PROTON), H, charge 1, SMILES [H+]
- O(3)-(beta-D-xylosyl)-L-serine residue (MNXM726724; chebi:132085), C8H13NO6*2, charge 0, SMILES [*]N[C@@H](CO[C@@H]1OC[C@@H](O)[C@H](O)[C@H]1O)C([*])=O
- UDP-alpha-D-xylose (MNXM1363954; chebi:57632), C14H20N2O16P2, charge -2, SMILES O=C1C=CN([C@@H]2O[C@H](COP(=O)([O-])OP(=O)([O-])O[C@H]3OC[C@@H](O)[C@H](O)[C@H]3O)[C@@H](O)[C@H]2O)C(=O)N1
- Protein-L-serines (MNXM680861; seedM:cpd27943), C3H6NO2*2, charge 1, SMILES [*][NH2+][C@@H](CO)C([*])=O
EC numbers: 2.4.2.26 (protein xylosyltransferase)

The same reaction in each source database:
- ModelSEED rxn47722: UDP-xylose + Protein-L-serines = UDP + Core-Protein-L-Ser-Xyl
